Bioinformatic analysis of differentially expressed genes and pathways in idiopathic pulmonary fibrosis
Bioinformatic analysis of differentially expressed genes and pathways in idiopathic pulmonary fibrosis. Nana Li, et al. Ann Transl Med. 2021 Sep;9(18):1459. PMC8506768, F6

The 11 differentially expressed genes (DEGs) of the 50 DEGs associated with PD-L1 expression and the PD-1 checkpoint pathway in cancer, which is an enrichment in the non-small cell lung cancer (NSCLC) signaling pathway. The genes in the red boxes are up-regulated; the genes in the blue boxes are down-regulated.

Possible Homo sapiens genes, matched automatically to the figure's text: HGF, EGFR, FHIT, RET, JAK3, RAN, BAD, RASSF1, BAX, POLK
Possible Mus musculus genes, matched automatically to the figure's text: Hgf, Egfr, Fhit, ras, Ret, Jak3, Ran, Bad, Rassf1, pk, Bax, Polk
